1,1,1-trichloroethane
Homo sapiens, Comparative Toxicogenomics Database, MeSH C024566

Interactions in context:
- CYP2E1 protein results in increased oxidation of 1,1,1-trichloroethane (PMID 1664256)
- 1,1,1-trichloroethane promotes the reaction [gamma-Aminobutyric Acid results in increased activity of [GABRA1 protein binds to GABRB1 protein]] (PMID 10825391)
- 1,1,1-trichloroethane promotes the reaction [Glycine Agents results in increased activity of GLRA1 protein mutant form] (PMID 10825391)
- GLRA1 protein results in increased susceptibility to 1,1,1-trichloroethane (PMID 10825391)
